A simplified overview of the ectodysplasin/EDA‐receptor/nuclear factor kappa B (EDA/EDAR/NF‐KB) pathway
Downstream activation of NF‐κB in the EDA‐A1/EDAR signalling in Sjögren's syndrome and its regulation by the ubiquitin‐editing enzyme A20. M. Sisto, et al. Clin Exp Immunol. 2016 May;184(2):183-196. PMC4837237, F7

A simplified overview of the ectodysplasin/EDA‐receptor/nuclear factor kappa B (EDA/EDAR/NF‐κB) pathway. Trimeric receptor EDAR is activated by trimeric ligand EDA leading to the recruitment of the adaptor EDAR‐associated death (EDARADD) and to the formation of a complex containing EDARADD which ubiquitinates nuclear factor of kappa light chain gene enhancer in B cells (IkB) triggering to the release of NF‐κB transcription factor. Nuclear factor kappa B (NF‐κB) is then translocated into the nucleus to activate target genes. Strongly induced NF‐κB target genes include those that encode the negative regulators IkB alpha (IκBα) and A20.

Text mining of the figure suggests these Homo sapiens genes: EDA, EDAR, EDARADD
